CDP-diacylglycerol biosynthesis in Pseudoalteromonas translucida (strain TAC 125)

Class: Phospholipid metabolism

Sub-pathway: CDP-diacylglycerol from sn-glycerol 3-phosphate
Step 1 of 3: Glycerol-3-phosphate acyltransferase, gene plsB (PSHAa0142), UniProt Q3IF27, EC 2.3.1.15
  sn-glycerol 3-phosphate + an acyl-CoA = a 1-acyl-sn-glycero-3-phosphate + CoA [RHEA:15325]
  Location: Cell inner membrane; Peripheral membrane protein; Cytoplasmic side
  Evidence for the pathway: by sequence model
